Rpl32 (MGI:MGI:98038)
GO-CAM causal activity model. Organism: Mus musculus.

Annotated activities:
- Rpl32 acts causally upstream of or within translation [PMID 6993285]
- Rpl32 has structural constituent of ribosome [PMID 6993285]
Other statements:
- Rpl32 (part of cytosolic large ribosomal subunit) [PMID 6993285]